MNXR130835: papain

Reaction: 2-Aminobenzoyl-FPVQ (MNXM165719) + QPF-3-nitrotyrosine-D (MNXM168952) = 2-Aminobenzoyl-FPVQQPF-3-nitrotyrosine-D (MNXM165720) + H2O (WATER)
Not balanced or not checked.
Compounds:
- 2-Aminobenzoyl-FPVQ (MNXM165719; sabiorkM:27052)
- QPF-3-nitrotyrosine-D (MNXM168952; sabiorkM:27051)
- 2-Aminobenzoyl-FPVQQPF-3-nitrotyrosine-D (MNXM165720; sabiorkM:27053)
- H2O (WATER; mnx:WATER), H2O, charge 0, SMILES [H]O[H]
EC numbers: 3.4.22; 3.4.22.2 (papain)

The same reaction in each source database:
- SABIO-RK 11834: H2O + 2-Aminobenzoyl-FPVQQPF-3-nitrotyrosine-D = QPF-3-nitrotyrosine-D + 2-Aminobenzoyl-FPVQ
